MNXR171907: reaction in the MetaNetX namespace

Reaction: dodecanoate (MNXM402) + NH4(+) (MNXM729302) = dodecanamide (MNXM51463) + H2O (WATER)
Mass and charge balanced.
Compounds:
- dodecanoate (MNXM402; chebi:18262), C12H23O2, charge -1, SMILES CCCCCCCCCCCC(=O)[O-]
- NH4(+) (MNXM729302; chebi:28938), H4N, charge 1, SMILES [H][N+]([H])([H])[H]
- dodecanamide (MNXM51463; chebi:34726), C12H25NO, charge 0, SMILES CCCCCCCCCCCC(N)=O
- H2O (WATER; mnx:WATER), H2O, charge 0, SMILES [H]O[H]

The same reaction in each source database:
- Rhea 62988: dodecanamide + H2O = dodecanoate + NH4(+)
